Organism: Homo sapiens

Ligands in cell-cell communication lists:
DSG2 (Desmoglein-2): listed by NicheNet v1; predicted
FGFR2 (Fibroblast growth factor receptor 2): listed by CellPhoneDB (via LIANA)
PCDH7 (Protocadherin-7): listed by NicheNet v1; predicted
ROBO2 (Roundabout homolog 2): listed by NicheNet v1; predicted

Receptor: XPR1
Protein name: Solute carrier family 53 member 1